Reaction: delta-aminovalerate (MNXM11327) = 1-piperideine (MNXM1438) + 2 H2O (WATER)
Not balanced or not checked.
Compounds:
- delta-aminovalerate (MNXM11327; seedM:cpd17076)
- 1-piperideine (MNXM1438; chebi:144897), C5H10N, charge 1, SMILES C1=[NH+]CCCC1
- H2O (WATER; mnx:WATER), H2O, charge 0, SMILES [H]O[H]

The same reaction in each source database:
- ModelSEED: 2 H2O + Piperideine = H+ + delta-aminovalerate

Names: delta-aminovalerate synthesis; DAMVALs

Source identifiers: ModelSEED rxn13921
MetaNetX MNXR137829
